Organism: Homo sapiens
Source: CollecTRI
Content: signed transcription factor to target gene interactions collected from curated and text-mined resources

Activated targets (9):
- TBXAS1 (thromboxane A synthase 1): ExTRI, HTRI, NTNU curated; PMID 11956185, 14565864
- HBD (hemoglobin subunit delta): SIGNOR; PMID 16287851
- HBB (hemoglobin subunit beta): ExTRI, GEREDB, NTNU curated, SIGNOR; PMID 10891470, 12000849, 12031797, 12379744, 12582249, 16287851, 18308612, 7918632, 9478996, 9558374
- HBG2 (hemoglobin subunit gamma 2): SIGNOR; PMID 16287851
- TYMS (thymidylate synthetase): ExTRI, NTNU curated; PMID 8920981
- SLC7A11 (solute carrier family 7 member 11): ExTRI, NTNU curated; PMID 17113054
- HBG1 (hemoglobin subunit gamma 1): ExTRI, NTNU curated, SIGNOR; PMID 16287851, 21609963
- AHSP (alpha hemoglobin stabilizing protein): ExTRI, HTRI, NTNU curated; PMID 21232177
- HBE1 (hemoglobin subunit epsilon 1): ExTRI, NTNU curated, SIGNOR, TRRUST; PMID 16287851, 8423810, 8887635

Repressed targets (1):
- ABCC6 (ATP binding cassette subfamily C member 6): ExTRI, NTNU curated; PMID 16997394, 21281810

Targets with no sign in the literature, counted as activated by default (12):
- AKR1C2 (aldo-keto reductase family 1 member C2): HTRI; PMID 16478829
- ALAS2 (5'-aminolevulinate synthase 2): ExTRI, NTNU curated; PMID 2050125
- ANK1 (ankyrin 1): ExTRI, NTNU curated; PMID 22968456
- ASIP (agouti signaling protein): NTNU curated; PMID 8645254
- GCLC (glutamate-cysteine ligase catalytic subunit): TRRUST; PMID 16054171
- GCM1 (GCM transcription factor 1): ExTRI, NTNU curated; PMID 22174410
- GSS (glutathione synthetase): TRRUST; PMID 15890065
- HBA2 (hemoglobin subunit alpha 2): ExTRI, NTNU curated; PMID 12920035, 17196618
- HDC (histidine decarboxylase): ExTRI, NTNU curated; PMID 8910469
- HMBS (hydroxymethylbilane synthase): ExTRI, NTNU curated; PMID 2266112
- OGA (O-GlcNAcase): ExTRI; PMID 22174410
- TBXA2R (thromboxane A2 receptor): DoRothEA-A, ExTRI, HTRI, NTNU curated, TRRUST; PMID 18698092

Transcription factor: NFE2 (nuclear factor, erythroid 2)
